CLK3 (CDC like kinase 3)
Homo sapiens, PhosphoSitePlus kinase-substrate dataset

Notation: residue and position, then seven residues on each side, with modifiable residues in lower case

Substrates (1):
- USP13 (ubiquitin specific peptidase 13): Y708 EPLTMPGyGGAASAG in UCH (in vivo and in vitro)
